EC 4.1.3.43: 4-hydroxy-2-oxohexanoate aldolase (BRENDA) (part 1 of 2)
Reaction: (S)-4-hydroxy-2-oxohexanoate = propanal + pyruvate
Class: Lyases > Carbon-carbon lyases > Oxo-acid-lyases
Synonyms: BphI, TTHB246
BRENDA pathways: 3-phenylpropionate degradation; aerobic toluene degradation; androgen and estrogen metabolism; gluconeogenesis; phenol degradation
KEGG pathways: Benzoate degradation; Microbial metabolism in diverse environments; Phenylalanine metabolism; Pyruvate metabolism
MetaCyc pathways: 2-hydroxypenta-2,4-dienoate degradation; 4-nitrotoluene degradation II; androstenedione degradation I (aerobic); methylgallate degradation; protocatechuate degradation I (meta-cleavage pathway); syringate degradation; toluene degradation II (aerobic) (via 4-methylcatechol)

Protein in Paraburkholderia xenovorans: studied in [Wang 2010, Baker 2011, Carere 2011, Baker 2012b]; bphI (P51015) [Baker 2009]
Natural substrates and products in Paraburkholderia xenovorans: (S)-4-hydroxy-2-oxohexanoate -> propanal + pyruvate [Baker 2009]
Substrates and products in Paraburkholderia xenovorans: pyruvate + acetaldehyde -> (4S)-4-hydroxy-2-oxopentanoate [Wang 2010, Baker 2011, Baker 2012b]; pyruvate + butyraldehyde -> ? [Wang 2010, Baker 2011, Baker 2012b]; pyruvate + glycolaldehyde -> ? [Wang 2010]; pyruvate + isobutyraldehyde -> ? [Wang 2010]; pyruvate + pentaldehyde -> ? [Wang 2010, Baker 2011, Baker 2012b]; pyruvate + propionaldehyde -> ? [Wang 2010]; (4R)-4-hydroxy-2-oxopentanoate -> pyruvate + acetaldehyde [Baker 2011, Baker 2012b]; (4S)-4-hydroxy-2-oxopentanoate -> pyruvate + acetaldehyde [Baker 2011, Baker 2012b]; pyruvate + acetaldehyde -> (4R)-4-hydroxy-2-oxopentanoate [Baker 2011, Baker 2012b]; pyruvate + hexaldehyde -> ? [Baker 2011]; pyruvate + propionaldehyde -> (4R)-4-hydroxy-2-oxohexanoate (reaction catalyzed by BphI variants Y290F and Y290S) [Baker 2011]; pyruvate + propionaldehyde -> (4S)-4-hydroxy-2-oxohexanoate [Baker 2011]; 4-hydroxy-2-oxoheptanoate -> pyruvate + butanal [Baker 2009]; 4-hydroxy-2-oxohexanoate -> pyruvate + propionaldehyde [Baker 2009]; 4-hydroxy-2-oxopentanoate -> pyruvate + acetaldehyde [Baker 2009]; Oxaloacetate -> Pyruvate + CO2 [Baker 2009]; 4-hydroxy-2-oxohexanoate -> propionaldehyde + pyruvate (4-hydroxy-2-oxohexanoate i.e. HOHA) [Carere 2011]; 4-hydroxy-2-oxopentanoate -> acetaldehyde + pyruvate (4-hydroxy-2-oxopentanoate i.e. HOPA) [Carere 2011]; (4R)-4-hydroxy-2-oxohexanoate -> pyruvate + propionaldehyde (reaction catalyzed by BphI variants Y290F, L87N/Y290F and L87W/Y290F) [Baker 2012b]; (4S)-4-hydroxy-2-oxohexanoate -> pyruvate + propionaldehyde (double variants L87N/Y290F and L87W/Y290F inactive toward (4S)-4-hydroxy-2-oxohexanoate) [Baker 2012b]; Oxaloacetate -> CO2 + pyruvate (oxaloacetate decarboxylation is a secondary reaction of pyruvate aldolases) [Baker 2012b]; pyruvate + propionaldehyde -> 4-hydroxy-2-oxohexanoate [Baker 2012b]
Metals and ions in Paraburkholderia xenovorans: Mn2+ (cofactor) [Wang 2010]
Activators (+) in Paraburkholderia xenovorans: BphJ (15fold increased activity) [Baker 2009]
Inhibitors (-) in Paraburkholderia xenovorans: 2-oxobutanoate (competitive inhibition) [Wang 2010]; 2-oxopentanoate (competitive inhibition) [Wang 2010]; 4-methyl-2-oxopentanoate (competitive inhibition) [Wang 2010]; glyoxylate (competitive inhibition) [Wang 2010]; pyruvate (competitive inhibition) [Wang 2010]; Cd2+ (56.0% activity at 0.1 mM and 5.4% activity at 1 mM chloride salt) [Baker 2009]; Co2+ (19.3% activity at 0.1 mM and 18.3% activity at 1 mM chloride salt) [Baker 2009]; Mg2+ (3.4% activity at 0.1 mM and 14.8% activity at 1 mM chloride salt) [Baker 2009]; Mn2+ (100% activity at 0.1 mM and 1 mM chloride salt) [Baker 2009]; Ni2+ (2.6% activity at 0.1 mM and 17.5% activity at 1 mM chloride salt) [Baker 2009]; oxalate [Baker 2009]
Ki in Paraburkholderia xenovorans: 0.21 mM for glyoxylate (pH 8.0, 25°C) [Wang 2010]; 0.34 mM for 2-oxobutanoate (pH 8.0, 25°C) [Wang 2010]; 0.55 mM for pyruvate (pH 8.0, 25°C) [Wang 2010]; 1.09 mM for 2-oxopentanoate (pH 8.0, 25°C) [Wang 2010]; 2.71 mM for 4-methyl-2-oxopentanoate (pH 8.0, 25°C) [Wang 2010]; 10.3 mM for pyruvate (pH 8.0, 25°C) [Wang 2010]; 0.00093 mM for oxalate (pH 8.0, 25°C) [Baker 2009]
KM in Paraburkholderia xenovorans: 14.8 mM for pyruvate (steady-state kinetic parameter, pH 8.0 and 25°C) [Wang 2010]; 64.3 mM for acetaldehyde (app. Km-value with pyruvate as carbonyl donor, pH 8.0 and 25°C) [Wang 2010]; 67 mM for acetaldehyde (steady-state kinetic parameter, pH 8.0 and 25°C) [Wang 2010]; 124.6 mM for glycolaldehyde (app. Km-value with pyruvate as carbonyl donor, pH 8.0 and 25°C) [Wang 2010]; 135.9 mM for propionaldehyde (app. Km-value with pyruvate as carbonyl donor, pH 8.0 and 25°C) [Wang 2010]; value not detectable for R16A variant of BphI [Baker 2011]; 0.012 mM for (4R)-4-hydroxy-2-oxopentanoate (Y290S variant of BphI, steady-state kinetic parameter, pH 8.0, 25°C) [Baker 2011]; 0.013 mM for (4S)-4-hydroxy-2-oxopentanoate (Y290F variant of BphI, steady-state kinetic parameter, pH 8.0, 25°C) [Baker 2011]; 0.013 mM for (4R)-4-hydroxy-2-oxopentanoate (Y290F variant of BphI, steady-state kinetic parameter, pH 8.0, 25°C) [Baker 2011]; 0.013 mM for (4S)-4-hydroxy-2-oxopentanoate (Y290S variant of BphI, steady-state kinetic parameter, pH 8.0, 25°C) [Baker 2011]; 0.089 mM for (4S)-4-hydroxy-2-oxopentanoate (wild-type BphI, steady-state kinetic parameter, pH 8.0, 25°C) [Baker 2011]; 0.222 mM for (4S)-4-hydroxy-2-oxopentanoate (H20A variant of BphI, steady-state kinetic parameter, pH 8.0, 25°C) [Baker 2011]; 0.228 mM for (4S)-4-hydroxy-2-oxopentanoate (H20S variant of BphI, steady-state kinetic parameter, pH 8.0, 25°C) [Baker 2011]; 11 mM for pyruvate (L89A variant of BphI, app. Km-value, steady-state kinetic parameter, pH 8.0, 25°C) [Baker 2011]; 13 mM for pyruvate (wild-type BphI, app. Km-value, steady-state kinetic parameter, pH 8.0, 25°C) [Baker 2011, Baker 2012b]; 16.8 mM for propionaldehyde (L87A variant of BphI, app. Km-value, pH 8.0, 25°C) [Baker 2011]; 20.2 mM for pyruvate (L87A variant of BphI, app. Km-value, steady-state kinetic parameter, pH 8.0, 25°C) [Baker 2011]; 24.8 mM for pentaldehyde (L89A variant of BphI, app. Km-value, pH 8.0, 25°C) [Baker 2011]; 33.3 mM for pentaldehyde (L87A/L89A variant of BphI, app. Km-value, pH 8.0, 25°C) [Baker 2011]; 40.2 mM for propionaldehyde (L89A variant of BphI, app. Km-value, pH 8.0, 25°C) [Baker 2011]; 49.2 mM for Butyraldehyde (L89A variant of BphI, app. Km-value, pH 8.0, 25°C) [Baker 2011]; 64.2 mM for acetaldehyde (wild-type BphI, app. Km-value, pH 8.0, 25°C) [Baker 2011]; 80.5 mM for acetaldehyde (L89A variant of BphI, app. Km-value, pH 8.0, 25°C) [Baker 2011]; 136 mM for propionaldehyde (wild-type BphI, app. Km-value, pH 8.0, 25°C) [Baker 2011]
KM in Paraburkholderia xenovorans: 289 mM for Butyraldehyde (L87A/L89A variant of BphI, app. Km-value, pH 8.0, 25°C) [Baker 2011]; 323 mM for Butyraldehyde (L87A variant of BphI, app. Km-value, pH 8.0, 25°C) [Baker 2011]; presence of NAD+, NADP+, NADH or CoA leads to an at least 5fold reduction in the Km for 4-hydroxy-2-oxopentanoate [Baker 2009]; 0.18 mM for 4-hydroxy-2-oxohexanoate (pH 8.0, 25°C) [Baker 2009]; 0.22 mM for 4-hydroxy-2-oxopentanoate (pH 8.0, 25°C) [Baker 2009]; 0.35 mM for 4-hydroxy-2-oxoheptanoate (pH 8.0, 25°C) [Baker 2009]; 7.5 mM for oxaloacetate (pH 8.0, 25°C) [Baker 2009]; 0.053 mM for 4-hydroxy-2-oxopentanoate (G322F mutant, steady state, absence of BphJ cofactors, pH 8.0, 25°C) [Carere 2011]; 0.06 mM for 4-hydroxy-2-oxopentanoate (G323A mutant, steady state, pH 8.0, 25°C) [Carere 2011]; 0.081 mM for 4-hydroxy-2-oxopentanoate (G322L mutant, steady state, absence of BphJ cofactors, pH 8.0, 25°C) [Carere 2011]; 0.089 mM for 4-hydroxy-2-oxopentanoate (wild-type protein, steady state, pH 8.0, 25°C) [Carere 2011]; 0.09 mM for 4-hydroxy-2-oxopentanoate (G322F mutant, steady state, pH 8.0, 25°C) [Carere 2011]; 0.117 mM for 4-hydroxy-2-oxohexanoate (wild-type protein, steady state, pH 8.0, 25°C) [Carere 2011]; 0.13 mM for 4-hydroxy-2-oxopentanoate (G323F mutant, steady state, absence of BphJ cofactors, pH 8.0, 25°C) [Carere 2011]; 0.14 mM for 4-hydroxy-2-oxopentanoate (G322L mutant, steady state, pH 8.0, 25°C) [Carere 2011]; 0.158 mM for 4-hydroxy-2-oxopentanoate (wild-type protein, steady state, absence of BphJ cofactors, pH 8.0, 25°C) [Carere 2011]; 0.16 mM for 4-hydroxy-2-oxopentanoate (G323L mutant, steady state, pH 8.0, 25°C) [Carere 2011]; 0.18 mM for 4-hydroxy-2-oxopentanoate (G322A mutant, steady state, pH 8.0, 25°C) [Carere 2011]; 0.216 mM for 4-hydroxy-2-oxopentanoate (G323L mutant, steady state, absence of BphJ cofactors, pH 8.0, 25°C) [Carere 2011]; 0.3 mM for 4-hydroxy-2-oxohexanoate (G322F mutant, steady state, pH 8.0, 25°C) [Carere 2011]; 0.35 mM for 4-hydroxy-2-oxohexanoate (G322L mutant, steady state, pH 8.0, 25°C) [Carere 2011]; 0.36 mM for 4-hydroxy-2-oxohexanoate (G323A mutant, steady state, pH 8.0, 25°C) [Carere 2011]; 0.37 mM for 4-hydroxy-2-oxohexanoate (G323L mutant, steady state, pH 8.0, 25°C) [Carere 2011]; 0.52 mM for 4-hydroxy-2-oxohexanoate (G322A mutant, steady state, pH 8.0, 25°C) [Carere 2011]; 0.94 mM for 4-hydroxy-2-oxopentanoate (G323F mutant, steady state, pH 8.0, 25°C) [Carere 2011]; 1.1 mM for 4-hydroxy-2-oxohexanoate (G323F mutant, steady state, pH 8.0, 25°C) [Carere 2011]
KM in Paraburkholderia xenovorans: 0.013 mM for (4S)-4-hydroxy-2-oxopentanoate (Y290F variant of BphI, app. Km-value, steady-state kinetic parameter, pH 8.0, 25°C) [Baker 2012b]; 0.013 mM for (4R)-4-hydroxy-2-oxopentanoate (Y290F variant of BphI, app. Km-value, steady-state kinetic parameter, pH 8.0, 25°C) [Baker 2012b]; 0.089 mM for (4S)-4-hydroxy-2-oxopentanoate (wild-type BphI, app. Km-value, steady-state kinetic parameter, pH 8.0, 25°C) [Baker 2012b]; 0.21 mM for oxaloacetate (L87N variant of BphI, app. Km-value, steady-state kinetic parameter, pH 8.0, 25°C) [Baker 2012b]; 0.435 mM for (4R)-4-hydroxy-2-oxopentanoate (L87W/Y290F variant of BphI, app. Km-value, steady-state kinetic parameter, pH 8.0, 25°C) [Baker 2012b]; 0.757 mM for (4R)-4-hydroxy-2-oxopentanoate (L87N/Y290F variant of BphI, app. Km-value, steady-state kinetic parameter, pH 8.0, 25°C) [Baker 2012b]; 0.84 mM for oxaloacetate (L87N/Y290F variant of BphI, app. Km-value, steady-state kinetic parameter, pH 8.0, 25°C) [Baker 2012b]; 0.92 mM for oxaloacetate (Y290F variant of BphI, app. Km-value, steady-state kinetic parameter, pH 8.0, 25°C) [Baker 2012b]; 6.2 mM for oxaloacetate (L87W/Y290F variant of BphI, app. Km-value, steady-state kinetic parameter, pH 8.0, 25°C) [Baker 2012b]; 7.4 mM for oxaloacetate (wild-type BphI, app. Km-value, steady-state kinetic parameter, pH 8.0, 25°C) [Baker 2012b]; 20 mM for pyruvate (Y290F variant of BphI, app. Km-value, steady-state kinetic parameter, pH 8.0, 25°C) [Baker 2012b]; 24.4 mM for propionaldehyde (L87W/Y290F variant of BphI, app. Km-value, steady-state kinetic parameter, pH 8.0, 25°C) [Baker 2012b]; 30.2 mM for pyruvate (L87N/Y290F variant of BphI, app. Km-value, steady-state kinetic parameter, pH 8.0, 25°C) [Baker 2012b]; 38.2 mM for pyruvate (L87W/Y290F variant of BphI, app. Km-value, steady-state kinetic parameter, pH 8.0, 25°C) [Baker 2012b]; 54.9 mM for propionaldehyde (L87N/Y290F variant of BphI, app. Km-value, steady-state kinetic parameter, pH 8.0, 25°C) [Baker 2012b]; 64.2 mM for acetaldehyde (wild-type BphI, app. Km-value, steady-state kinetic parameter, pH 8.0, 25°C) [Baker 2012b]; 70.7 mM for acetaldehyde (L87N/Y290F variant of BphI, app. Km-value, steady-state kinetic parameter, pH 8.0, 25°C) [Baker 2012b]; 80.5 mM for pentaldehyde (Y290F variant of BphI, app. Km-value, steady-state kinetic parameter, pH 8.0, 25°C) [Baker 2012b]; 81 mM for acetaldehyde (Y290F variant of BphI, app. Km-value, steady-state kinetic parameter, pH 8.0, 25°C) [Baker 2012b]
KM in Paraburkholderia xenovorans: 81.2 mM for propionaldehyde (Y290F variant of BphI, app. Km-value, steady-state kinetic parameter, pH 8.0, 25°C) [Baker 2012b]; 86.3 mM for acetaldehyde (L87W/Y290F variant of BphI, app. Km-value, steady-state kinetic parameter, pH 8.0, 25°C) [Baker 2012b]; 104 mM for Butyraldehyde (Y290F variant of BphI, app. Km-value, steady-state kinetic parameter, pH 8.0, 25°C) [Baker 2012b]; 136 mM for propionaldehyde (wild-type BphI, app. Km-value, steady-state kinetic parameter, pH 8.0, 25°C) [Baker 2012b]
kcat in Paraburkholderia xenovorans: 0.4 s-1 for glycolaldehyde (app. kcat-value with pyruvate as carbonyl donor, pH 8.0 and 25°C) [Wang 2010]; 0.86 s-1 for acetaldehyde (app. kcat-value with pyruvate as carbonyl donor, pH 8.0 and 25°C) [Wang 2010]; 1.04 s-1 for pyruvate (steady-state kinetic parameter, with acetaldehyde as aldehyde donor, pH 8.0 and 25°C) [Wang 2010]; 1.79 s-1 for propionaldehyde (app. kcat-value with pyruvate as carbonyl donor, pH 8.0 and 25°C) [Wang 2010]; value not detectable for R16A variant of BphI [Baker 2011]; 0.089 s-1 for (4S)-4-hydroxy-2-oxopentanoate (H20S variant of BphI, steady-state kinetic parameter, pH 8.0, 25°C) [Baker 2011]; 0.099 s-1 for (4S)-4-hydroxy-2-oxopentanoate (H20A variant of BphI, steady-state kinetic parameter, pH 8.0, 25°C) [Baker 2011]; 0.13 s-1 for pentaldehyde (L87A/L89A variant of BphI, app. kcat-value, pH 8.0, 25°C) [Baker 2011]; 0.131 s-1 for (4R)-4-hydroxy-2-oxopentanoate (Y290F variant of BphI, steady-state kinetic parameter, pH 8.0, 25°C) [Baker 2011, Baker 2012b]; 0.132 s-1 for (4S)-4-hydroxy-2-oxopentanoate (Y290F variant of BphI, steady-state kinetic parameter, pH 8.0, 25°C) [Baker 2011, Baker 2012b]; 0.17 s-1 for (4R)-4-hydroxy-2-oxopentanoate (Y290S variant of BphI, steady-state kinetic parameter, pH 8.0, 25°C) [Baker 2011]; 0.171 s-1 for (4S)-4-hydroxy-2-oxopentanoate (Y290S variant of BphI, steady-state kinetic parameter, pH 8.0, 25°C) [Baker 2011]; 0.26 s-1 for Butyraldehyde (L87A variant of BphI, app. kcat-value, pH 8.0, 25°C) [Baker 2011]; 0.29 s-1 for propionaldehyde (L87A variant of BphI, app. kcat-value, pH 8.0, 25°C) [Baker 2011]; 0.3 s-1 for Butyraldehyde (L87A/L89A variant of BphI, app. kcat-value, pH 8.0, 25°C) [Baker 2011]; 0.32 s-1 for pyruvate (L87A variant of BphI, app. kcat-value, steady-state kinetic parameter, pH 8.0, 25°C) [Baker 2011]; 0.58 s-1 for pentaldehyde (L89A variant of BphI, app. kcat-value, pH 8.0, 25°C) [Baker 2011]; 0.63 s-1 for propionaldehyde (L89A variant of BphI, app. kcat-value, pH 8.0, 25°C) [Baker 2011]; 0.64 s-1 for Butyraldehyde (L89A variant of BphI, app. kcat-value, pH 8.0, 25°C) [Baker 2011]; 0.64 s-1 for pyruvate (L89A variant of BphI, app. kcat-value, steady-state kinetic parameter, pH 8.0, 25°C) [Baker 2011]; 0.86 s-1 for acetaldehyde (wild-type BphI, app. kcat-value, pH 8.0, 25°C) [Baker 2011]; 0.94 s-1 for acetaldehyde (L89A variant of BphI, app. kcat-value, pH 8.0, 25°C) [Baker 2011]; 1.2 s-1 for pyruvate (wild-type BphI, app. kcat-value, steady-state kinetic parameter, pH 8.0, 25°C) [Baker 2011, Baker 2012b]
kcat in Paraburkholderia xenovorans: 1.79 s-1 for propionaldehyde (wild-type BphI, app. kcat-value, pH 8.0, 25°C) [Baker 2011]; 4.07 s-1 for (4S)-4-hydroxy-2-oxopentanoate (wild-type BphI, steady-state kinetic parameter, pH 8.0, 25°C) [Baker 2011]; 2 and 5fold increases in kcat observed when BphI reaction is conducted in the presence of NAD+ and NADH [Baker 2009]; 0.63 s-1 for 4-hydroxy-2-oxoheptanoate (pH 8.0, 25°C) [Baker 2009]; 3.8 s-1 for 4-hydroxy-2-oxohexanoate (pH 8.0, 25°C) [Baker 2009]; 4.1 s-1 for 4-hydroxy-2-oxopentanoate (pH 8.0, 25°C) [Baker 2009]; 16.5 s-1 for oxaloacetate (pH 8.0, 25°C) [Baker 2009]; 0.1 s-1 for 4-hydroxy-2-oxopentanoate (G323L mutant, steady state, absence of BphJ cofactors, pH 8.0, 25°C) [Carere 2011]; 0.27 s-1 for 4-hydroxy-2-oxohexanoate (G323L mutant, steady state, pH 8.0, 25°C) [Carere 2011]; 0.286 s-1 for 4-hydroxy-2-oxopentanoate (G322L mutant, steady state, absence of BphJ cofactors, pH 8.0, 25°C) [Carere 2011]; 0.34 s-1 for 4-hydroxy-2-oxopentanoate (G323A mutant, steady state, pH 8.0, 25°C) [Carere 2011]; 0.45 s-1 for 4-hydroxy-2-oxopentanoate (G322F mutant, steady state, absence of BphJ cofactors, pH 8.0, 25°C) [Carere 2011]; 0.46 s-1 for 4-hydroxy-2-oxohexanoate (G323A mutant, steady state, pH 8.0, 25°C) [Carere 2011]; 0.64 s-1 for 4-hydroxy-2-oxopentanoate (G323L mutant, steady state, pH 8.0, 25°C) [Carere 2011]; 0.72 s-1 for 4-hydroxy-2-oxopentanoate (G323F mutant, steady state, absence of BphJ cofactors, pH 8.0, 25°C) [Carere 2011]; 0.79 s-1 for 4-hydroxy-2-oxopentanoate (wild-type protein, steady state, absence of BphJ cofactors, pH 8.0, 25°C) [Carere 2011]; 0.94 s-1 for 4-hydroxy-2-oxohexanoate (G322L mutant, steady state, pH 8.0, 25°C) [Carere 2011]; 1.05 s-1 for 4-hydroxy-2-oxohexanoate (G322F mutant, steady state, pH 8.0, 25°C) [Carere 2011]; 1.06 s-1 for 4-hydroxy-2-oxopentanoate (G322F mutant, steady state, pH 8.0, 25°C) [Carere 2011]; 1.09 s-1 for 4-hydroxy-2-oxopentanoate (G322L mutant, steady state, pH 8.0, 25°C) [Carere 2011]; 1.3 s-1 for 4-hydroxy-2-oxohexanoate (G323F mutant, steady state, pH 8.0, 25°C) [Carere 2011]; 1.9 s-1 for 4-hydroxy-2-oxohexanoate (G322A mutant, steady state, pH 8.0, 25°C) [Carere 2011]; 2.4 s-1 for 4-hydroxy-2-oxopentanoate (G322A mutant, steady state, pH 8.0, 25°C) [Carere 2011]; 3.9 s-1 for 4-hydroxy-2-oxohexanoate (wild-type protein, steady state, pH 8.0, 25°C) [Carere 2011]; 4.07 s-1 for 4-hydroxy-2-oxopentanoate (wild-type protein, steady state, pH 8.0, 25°C) [Carere 2011]
kcat in Paraburkholderia xenovorans: 4.3 s-1 for 4-hydroxy-2-oxopentanoate (G323F mutant, steady state, pH 8.0, 25°C) [Carere 2011]; 0.043 s-1 for (4R)-4-hydroxy-2-oxopentanoate (L87W/Y290F variant of BphI, steady-state kinetic parameter, pH 8.0, 25°C) [Baker 2012b]; 0.05 s-1 for oxaloacetate (L87N variant of BphI, steady-state kinetic parameter, pH 8.0, 25°C) [Baker 2012b]; 0.08 s-1 for oxaloacetate (L87N/Y290F variant of BphI, steady-state kinetic parameter, pH 8.0, 25°C) [Baker 2012b]; 0.098 s-1 for (4R)-4-hydroxy-2-oxopentanoate (L87N/Y290F variant of BphI, steady-state kinetic parameter, pH 8.0, 25°C) [Baker 2012b]; 0.1 s-1 for propionaldehyde (L87N/Y290F variant of BphI, app. kcat-value, steady-state kinetic parameter, pH 8.0, 25°C) [Baker 2012b]; 0.11 s-1 for pyruvate (L87N/Y290F variant of BphI, app. kcat-value, steady-state kinetic parameter, pH 8.0, 25°C) [Baker 2012b]; 0.14 s-1 for propionaldehyde (L87W/Y290F variant of BphI, app. kcat-value, steady-state kinetic parameter, pH 8.0, 25°C) [Baker 2012b]; 0.14 s-1 for pentaldehyde (Y290F variant of BphI, app. kcat-value, steady-state kinetic parameter, pH 8.0, 25°C) [Baker 2012b]; 0.16 s-1 for pyruvate (L87W/Y290F variant of BphI, app. kcat-value, steady-state kinetic parameter, pH 8.0, 25°C) [Baker 2012b]; 0.16 s-1 for propionaldehyde (Y290F variant of BphI, app. kcat-value, steady-state kinetic parameter, pH 8.0, 25°C) [Baker 2012b]; 0.16 s-1 for Butyraldehyde (Y290F variant of BphI, app. kcat-value, steady-state kinetic parameter, pH 8.0, 25°C) [Baker 2012b]; 0.19 s-1 for pyruvate (Y290F variant of BphI, app. kcat-value, steady-state kinetic parameter, pH 8.0, 25°C) [Baker 2012b]; 0.2 s-1 for acetaldehyde (Y290F variant of BphI, app. kcat-value, steady-state kinetic parameter, pH 8.0, 25°C) [Baker 2012b]; 0.27 s-1 for oxaloacetate (Y290F variant of BphI, steady-state kinetic parameter, pH 8.0, 25°C) [Baker 2012b]; 0.3 s-1 for acetaldehyde (L87N/Y290F variant of BphI, app. kcat-value, steady-state kinetic parameter, pH 8.0, 25°C) [Baker 2012b]; 0.4 s-1 for oxaloacetate (L87W/Y290F variant of BphI, steady-state kinetic parameter, pH 8.0, 25°C) [Baker 2012b]; 0.59 s-1 for acetaldehyde (L87W/Y290F variant of BphI, app. kcat-value, steady-state kinetic parameter, pH 8.0, 25°C) [Baker 2012b]; 0.86 s-1 for acetaldehyde (wild-type BphI, app. kcat-value, steady-state kinetic parameter, pH 8.0, 25°C) [Baker 2012b]; 1.79 s-1 for propionaldehyde (wild-type BphI, app. kcat-value, steady-state kinetic parameter, pH 8.0, 25°C) [Baker 2012b]
kcat in Paraburkholderia xenovorans: 4 s-1 for (4S)-4-hydroxy-2-oxopentanoate (wild-type BphI, steady-state kinetic parameter, pH 8.0, 25°C) [Baker 2012b]; 16.3 s-1 for oxaloacetate (wild-type BphI, steady-state kinetic parameter, pH 8.0, 25°C) [Baker 2012b]
kcat/KM in Paraburkholderia xenovorans: 0.00047 mM-1 s-1 for pentaldehyde (kcat(app)/Km(app) with pyruvate as carbonyl donor, pH 8.0 and 25°C) [Wang 2010]; 0.0005 mM-1 s-1 for Isobutyraldehyde (kcat(app)/Km(app) with pyruvate as carbonyl donor, pH 8.0 and 25°C) [Wang 2010]; 0.0022 mM-1 s-1 for Butyraldehyde (kcat(app)/Km(app) with pyruvate as carbonyl donor, pH 8.0 and 25°C) [Wang 2010]; 0.0037 mM-1 s-1 for glycolaldehyde (kcat(app)/Km(app) with pyruvate as carbonyl donor, pH 8.0 and 25°C) [Wang 2010]; 0.0132 mM-1 s-1 for propionaldehyde (kcat(app)/Km(app) with pyruvate as carbonyl donor, pH 8.0 and 25°C) [Wang 2010]; 0.0134 mM-1 s-1 for acetaldehyde (kcat(app)/Km(app) with pyruvate as carbonyl donor, pH 8.0 and 25°C) [Wang 2010]; value not detectable for R16A variant of BphI [Baker 2011]; 0.00001 mM-1 s-1 for hexaldehyde (L87A variant of BphI, app. kcat/Km-value, pH 8.0, 25°C) [Baker 2011]; 0.00001 mM-1 s-1 for hexaldehyde (wild-type BphI, app. kcat/Km-value, pH 8.0, 25°C) [Baker 2011]; 0.0001 mM-1 s-1 for hexaldehyde (L87A/L89A variant of BphI, app. kcat/Km-value, pH 8.0, 25°C) [Baker 2011]; 0.00013 mM-1 s-1 for hexaldehyde (L89A variant of BphI, app. kcat/Km-value, pH 8.0, 25°C) [Baker 2011]; 0.00033 mM-1 s-1 for pentaldehyde (L87A variant of BphI, app. kcat/Km-value, pH 8.0, 25°C) [Baker 2011]; 0.00042 mM-1 s-1 for acetaldehyde (L87A variant of BphI, app. kcat/Km-value, pH 8.0, 25°C) [Baker 2011]; 0.00047 mM-1 s-1 for pentaldehyde (wild-type BphI, app. kcat/Km-value, pH 8.0, 25°C) [Baker 2011]; 0.00049 mM-1 s-1 for acetaldehyde (L87A/L89A variant of BphI, app. kcat/Km-value, pH 8.0, 25°C) [Baker 2011]; 0.00079 mM-1 s-1 for Butyraldehyde (L87A variant of BphI, app. kcat/Km-value, pH 8.0, 25°C) [Baker 2011]; 0.00104 mM-1 s-1 for Butyraldehyde (L87A/L89A variant of BphI, app. kcat/Km-value, pH 8.0, 25°C) [Baker 2011]; 0.0022 mM-1 s-1 for Butyraldehyde (wild-type BphI, app. kcat/Km-value, pH 8.0, 25°C) [Baker 2011]; 0.0038 mM-1 s-1 for pentaldehyde (L87A/L89A variant of BphI, app. kcat/Km-value, pH 8.0, 25°C) [Baker 2011]; 0.00673 mM-1 s-1 for propionaldehyde (L87A/L89A variant of BphI, app. kcat/Km-value, pH 8.0, 25°C) [Baker 2011]; 0.0117 mM-1 s-1 for acetaldehyde (L89A variant of BphI, app. kcat/Km-value, pH 8.0, 25°C) [Baker 2011]; 0.012 mM-1 s-1 for (4S)-4-hydroxy-2-oxopentanoate (R16K variant of BphI, steady-state kinetic parameter, pH 8.0, 25°C) [Baker 2011]; 0.0129 mM-1 s-1 for Butyraldehyde (L89A variant of BphI, app. kcat/Km-value, pH 8.0, 25°C) [Baker 2011]
kcat/KM in Paraburkholderia xenovorans: 0.0132 mM-1 s-1 for propionaldehyde (wild-type BphI, app. kcat/Km-value, pH 8.0, 25°C) [Baker 2011]; 0.0134 mM-1 s-1 for acetaldehyde (wild-type BphI, app. kcat/Km-value, pH 8.0, 25°C) [Baker 2011]; 0.0156 mM-1 s-1 for propionaldehyde (L89A variant of BphI, app. kcat/Km-value, pH 8.0, 25°C) [Baker 2011]; 0.0159 mM-1 s-1 for pyruvate (L87A variant of BphI, app. kcat/Km-value, steady-state kinetic parameter, pH 8.0, 25°C) [Baker 2011]; 0.0175 mM-1 s-1 for propionaldehyde (L87A variant of BphI, app. kcat/Km-value, pH 8.0, 25°C) [Baker 2011]; 0.0233 mM-1 s-1 for pentaldehyde (L89A variant of BphI, app. kcat/Km-value, pH 8.0, 25°C) [Baker 2011]; 0.0587 mM-1 s-1 for pyruvate (L89A variant of BphI, app. kcat/Km-value, steady-state kinetic parameter, pH 8.0, 25°C) [Baker 2011]; 0.0915 mM-1 s-1 for pyruvate (wild-type BphI, app. kcat/Km-value, steady-state kinetic parameter, pH 8.0, 25°C) [Baker 2011, Baker 2012b]; 0.34 mM-1 s-1 for (4S)-4-hydroxy-2-oxopentanoate (H20S variant of BphI, steady-state kinetic parameter, pH 8.0, 25°C) [Baker 2011]; 0.45 mM-1 s-1 for (4S)-4-hydroxy-2-oxopentanoate (H20A variant of BphI, steady-state kinetic parameter, pH 8.0, 25°C) [Baker 2011]; 10.4 mM-1 s-1 for (4R)-4-hydroxy-2-oxopentanoate (Y290F variant of BphI, steady-state kinetic parameter, pH 8.0, 25°C) [Baker 2011]; 12.6 mM-1 s-1 for (4S)-4-hydroxy-2-oxopentanoate (Y290F variant of BphI, steady-state kinetic parameter, pH 8.0, 25°C) [Baker 2011]; 13.4 mM-1 s-1 for (4S)-4-hydroxy-2-oxopentanoate (Y290S variant of BphI, steady-state kinetic parameter, pH 8.0, 25°C) [Baker 2011]; 14.1 mM-1 s-1 for (4R)-4-hydroxy-2-oxopentanoate (Y290S variant of BphI, steady-state kinetic parameter, pH 8.0, 25°C) [Baker 2011]; 44.7 mM-1 s-1 for (4S)-4-hydroxy-2-oxopentanoate (wild-type BphI, steady-state kinetic parameter, pH 8.0, 25°C) [Baker 2011]; highest catalytic efficiency of BphI occurs when NADH is present, which is 25fold higher than the value obtained without nucleotides [Baker 2009]; 1.8 mM-1 s-1 for 4-hydroxy-2-oxoheptanoate (pH 8.0, 25°C) [Baker 2009]; 2.2 mM-1 s-1 for oxaloacetate (pH 8.0, 25°C) [Baker 2009]; 18.6 mM-1 s-1 for 4-hydroxy-2-oxopentanoate (pH 8.0, 25°C) [Baker 2009]; 21.1 mM-1 s-1 for 4-hydroxy-2-oxohexanoate (pH 8.0, 25°C) [Baker 2009]; 0.00004 mM-1 s-1 for pentaldehyde (L87N/Y290F variant of BphI, app. kcat/Km-value, steady-state kinetic parameter, pH 8.0, 25°C) [Baker 2012b]; 0.000051 mM-1 s-1 for pentaldehyde (L87W/Y290F variant of BphI, app. kcat/Km-value, steady-state kinetic parameter, pH 8.0, 25°C) [Baker 2012b]
kcat/KM in Paraburkholderia xenovorans: 0.00016 mM-1 s-1 for Butyraldehyde (L87N/Y290F variant of BphI, app. kcat/Km-value, steady-state kinetic parameter, pH 8.0, 25°C) [Baker 2012b]; 0.00031 mM-1 s-1 for Butyraldehyde (L87W/Y290F variant of BphI, app. kcat/Km-value, steady-state kinetic parameter, pH 8.0, 25°C) [Baker 2012b]; 0.00047 mM-1 s-1 for pentaldehyde (wild-type BphI, app. kcat/Km-value, steady-state kinetic parameter, pH 8.0, 25°C) [Baker 2012b]; 0.0015 mM-1 s-1 for Butyraldehyde (Y290F variant of BphI, app. kcat/Km-value, steady-state kinetic parameter, pH 8.0, 25°C) [Baker 2012b]; 0.0017 mM-1 s-1 for pentaldehyde (Y290F variant of BphI, app. kcat/Km-value, steady-state kinetic parameter, pH 8.0, 25°C) [Baker 2012b]; 0.0018 mM-1 s-1 for propionaldehyde (L87N/Y290F variant of BphI, app. kcat/Km-value, steady-state kinetic parameter, pH 8.0, 25°C) [Baker 2012b]; 0.002 mM-1 s-1 for propionaldehyde (Y290F variant of BphI, app. kcat/Km-value, steady-state kinetic parameter, pH 8.0, 25°C) [Baker 2012b]; 0.00219 mM-1 s-1 for Butyraldehyde (wild-type BphI, app. kcat/Km-value, steady-state kinetic parameter, pH 8.0, 25°C) [Baker 2012b]; 0.0025 mM-1 s-1 for acetaldehyde (Y290F variant of BphI, app. kcat/Km-value, steady-state kinetic parameter, pH 8.0, 25°C) [Baker 2012b]; 0.0036 mM-1 s-1 for pyruvate (L87N/Y290F variant of BphI, app. kcat/Km-value, steady-state kinetic parameter, pH 8.0, 25°C) [Baker 2012b]; 0.0043 mM-1 s-1 for acetaldehyde (L87N/Y290F variant of BphI, app. kcat/Km-value, steady-state kinetic parameter, pH 8.0, 25°C) [Baker 2012b]; 0.0043 mM-1 s-1 for pyruvate (L87W/Y290F variant of BphI, app. kcat/Km-value, steady-state kinetic parameter, pH 8.0, 25°C) [Baker 2012b]; 0.0057 mM-1 s-1 for propionaldehyde (L87W/Y290F variant of BphI, app. kcat/Km-value, steady-state kinetic parameter, pH 8.0, 25°C) [Baker 2012b]; 0.0058 mM-1 s-1 for oxaloacetate (L87W variant of BphI, app. kcat/Km-value, steady-state kinetic parameter, pH 8.0, 25°C) [Baker 2012b]; 0.0069 mM-1 s-1 for acetaldehyde (L87W/Y290F variant of BphI, app. kcat/Km-value, steady-state kinetic parameter, pH 8.0, 25°C) [Baker 2012b]; 0.0084 mM-1 s-1 for pyruvate (Y290F variant of BphI, app. kcat/Km-value, steady-state kinetic parameter, pH 8.0, 25°C) [Baker 2012b]; 0.0132 mM-1 s-1 for propionaldehyde (wild-type BphI, app. kcat/Km-value, steady-state kinetic parameter, pH 8.0, 25°C) [Baker 2012b]; 0.0134 mM-1 s-1 for acetaldehyde (wild-type BphI, app. kcat/Km-value, steady-state kinetic parameter, pH 8.0, 25°C) [Baker 2012b]
kcat/KM in Paraburkholderia xenovorans: 0.064 mM-1 s-1 for oxaloacetate (L87W/Y290F variant of BphI, app. kcat/Km-value, steady-state kinetic parameter, pH 8.0, 25°C) [Baker 2012b]; 0.098 mM-1 s-1 for oxaloacetate (L87N/Y290F variant of BphI, app. kcat/Km-value, steady-state kinetic parameter, pH 8.0, 25°C) [Baker 2012b]; 0.1 mM-1 s-1 for (4R)-4-hydroxy-2-oxopentanoate (L87W/Y290F variant of BphI, app. kcat/Km-value, steady-state kinetic parameter, pH 8.0, 25°C) [Baker 2012b]; 0.13 mM-1 s-1 for (4R)-4-hydroxy-2-oxopentanoate (L87N/Y290F variant of BphI, app. kcat/Km-value, steady-state kinetic parameter, pH 8.0, 25°C) [Baker 2012b]; 0.254 mM-1 s-1 for oxaloacetate (L87N variant of BphI, app. kcat/Km-value, steady-state kinetic parameter, pH 8.0, 25°C) [Baker 2012b]; 0.53 mM-1 s-1 for oxaloacetate (Y290F variant of BphI, app. kcat/Km-value, steady-state kinetic parameter, pH 8.0, 25°C) [Baker 2012b]; 2.2 mM-1 s-1 for oxaloacetate (wild-type BphI, app. kcat/Km-value, steady-state kinetic parameter, pH 8.0, 25°C) [Baker 2012b]; 10.4 mM-1 s-1 for (4R)-4-hydroxy-2-oxopentanoate (Y290F variant of BphI, app. kcat/Km-value, steady-state kinetic parameter, pH 8.0, 25°C) [Baker 2012b]; 12.6 mM-1 s-1 for (4S)-4-hydroxy-2-oxopentanoate (Y290F variant of BphI, app. kcat/Km-value, steady-state kinetic parameter, pH 8.0, 25°C) [Baker 2012b]; 44.7 mM-1 s-1 for (4S)-4-hydroxy-2-oxopentanoate (wild-type BphI, app. kcat/Km-value, steady-state kinetic parameter, pH 8.0, 25°C) [Baker 2012b]
Function in Paraburkholderia xenovorans: metabolism (enzyme found in the polychlorinated biphenyls (PCBs) degradation pathway) [Baker 2011]; metabolism (enzyme forms a bifunctional complex with EC 1.2.1.87 (BphJ), propanal dehydrogenase (CoA-propanoylating) and is part of the polychlorinated biphenyl degradation pathway) [Baker 2009]; metabolism (enzyme is part of the BphI-BphJ-complex, an aldolase-dehydrogenase complex from the polychlorinated biphenyl degradation pathway) [Carere 2011]
Variants in Paraburkholderia xenovorans: H20A (mutant generated by site-directed mutagenesis, pH profiles show the dependence of enzyme activity on hydroxide concentration) [Baker 2011]; H20S (mutant generated by site-directed mutagenesis, pH profiles show the dependence of enzyme activity on hydroxide concentration) [Baker 2011]; L87A (mutant generated by site-directed mutagenesis, variant exhibits a 40fold preference for propionaldehyde over acetaldehyde in contrast to wild type with similar specificities for acetaldehyde and propionaldehyde) [Baker 2011]; L89A (mutant generated by site-directed mutagenesis, specificity constant of this variant in the aldol addition reaction using pentaldehyde is increased approx. 50fold, making it more catalytically efficient for pentaldehyde utilization compared to the wild-type utilization of the natural substrate, acetaldehyde) [Baker 2011]; R16A (mutant generated by site-directed mutagenesis, no detectable aldol cleavage and pyruvate R-proton exchange, supporting the role of Arg-16 in stabilizing a pyruvate enolate intermediate) [Baker 2011]; Y290F (mutant generated by site-directed mutagenesis, mutation results in a loss of stereochemical control as the variant is able to utilize substrates with R and S configurations at C4 with similar kinetic parameters) [Baker 2011]; Y290S (mutant generated by site-directed mutagenesis, mutation results in a loss of stereochemical control as the variant is able to utilize substrates with R and S configurations at C4 with similar kinetic parameters) [Baker 2011]; G322A (channels acetaldehyde with similar efficiency to wild-type, 30% lowered efficiency of isobutyraldehyde channeling) [Carere 2011]; G322F (unable to channel either acetaldehyde or propionaldehyde) [Carere 2011]; G322L (unable to channel either acetaldehyde or propionaldehyde) [Carere 2011]; G323A (channels acetaldehyde with similar efficiency to wild-type, unable to channel isobutyraldehyde) [Carere 2011]; G323F (unable to channel either acetaldehyde or propionaldehyde) [Carere 2011]; G323L (63% channeling efficiency for acetaldehyde, unable to channel propionaldehyde) [Carere 2011]; H20A (reduction of acetaldehyde and propionaldehyde channeling by more than 70%) [Carere 2011]; L89A (reduction in channeling efficiency of 30% for all aldehydes tested) [Carere 2011]; all mutations created by site specific mutagenesis [Carere 2011]; Y290F (reduction in channeling efficiency of 30% for all aldehydes tested) [Carere 2011]
Variants in Paraburkholderia xenovorans: L87N (mutant created by site-specific mutagenesis) [Baker 2012b]; L87N/Y290F (exhibits stereoselectivity opposite to that of the wild type and alkyl chain length of the aldehyde does not affect stereochemical control) [Baker 2012b]; L87W (mutant created by site-specific mutagenesis) [Baker 2012b]; L87W/Y290F (exhibits stereoselectivity opposite to that of the wild type and alkyl chain length of the aldehyde does not affect stereochemical control) [Baker 2012b]; mutants created by site-specific mutagenesis [Baker 2012b]; Y290F (mutant is able to completely degrade racemic mixtures of 4-hydroxy-2-oxoacids i.e. is not stereospecific) [Baker 2012b]
Subunits in Paraburkholderia xenovorans: heterotetramer (BphI-BphJ-complex, alpha2beta2, 2 * 32000 BphJ, 2 * 37000 BphI) [Baker 2009]
Molecular weight in Paraburkholderia xenovorans: 32000 Da (BphI-BphJ-complex, alpha2beta2, 2 * 32000 BphJ, 2 * 37000 BphI) [Baker 2009]; 37000 Da (SDS-PAGE, in agreement with the predicted molecular mass calculated from amino acid sequence) [Baker 2009]; 140000 Da (native molecular mass of the purified BphI-BphJ-complex, estimated by gel filtration) [Baker 2009]
Storage in Paraburkholderia xenovorans: purified enzyme can be stored at -80°C, without loss of activity for at least 12 months [Baker 2009]
Cloning in Paraburkholderia xenovorans: bphI previous to mutagenesis cloned into plasmid pBTL4-T7, Escherichia coli [Baker 2011]; coexpression of bphI and bphJ in Escherichia coli using two compatible plasmids (pBTL4 and pET28a) yielded soluble proteins [Baker 2009]; bphI and bphJ cloned into the plasmids pBTL4-T7 and pET28a [Carere 2011]; variants of BphI expressed in recombinant Escherichia coli BL21, lambdaDE3 cells [Baker 2012b]
Purification in Paraburkholderia xenovorans: BphI and BphJ form a stable complex as they bind and coelute from Ni2+-NTA column, although only BphJ has the histidine tag. After purification, the N-terminal histidine tag of BphJ is proteolytically cleaved by thrombin digestion [Baker 2009]; BphI and BphJ form a stable complex as they bind and coelute from Ni2+-NTA column, after purification N-terminal histidine tag of BphJ is proteolytically cleaved by thrombin digestion [Carere 2011]
Names used in Paraburkholderia xenovorans: BphI [Wang 2010, Baker 2011, Baker 2009, Carere 2011, Baker 2012b]

References:
[Wang 2010] Wang, W.; Baker, P.; Seah, S.Y. Comparison of two metal-dependent pyruvate aldolases related by convergent evolution: substrate specificity, kinetic mechanism, and substrate channeling (2010), Biochemistry, 49, 3774-3782.
[Baker 2011] Baker, P.; Carere, J.; Seah, S.Y. Probing the molecular basis of substrate specificity, stereospecificity, and catalysis in the class II pyruvate aldolase, BphI (2011), Biochemistry, 50, 3559-3569.
[Baker 2009] Baker, P.; Pan, D.; Carere, J.; Rossi, A.; Wang, W.; Seah, S.Y.K. Characterization of an aldolase-dehydrogenase complex that exhibits substrate channeling in the polychlorinated biphenyls degradation pathway (2009), Biochemistry, 48, 6551-6558.
[Carere 2011] Carere, J.; Baker, P.; Seah, S.Y.K. Investigating the molecular determinants for substrate channeling in BphI-BphJ, an aldolase-dehydrogenase complex from the polychlorinated biphenyls degradation pathway (2011), Biochemistry, 50, 8407-8416.
[Baker 2012b] Baker, P.; Seah, S.Y.K. Rational design of stereoselectivity in the class II pyruvate aldolase BphI (2012), J. Am. Chem. Soc., 134, 507-513.